MNXR150953: beta-amyrin 28-monooxygenase

Reaction: erythrodiol + [Reduced NADPH---hemoprotein reductase] + O2 = [Oxidized NADPH---hemoprotein reductase] + oleanolic aldehyde + 2 H2O
Not balanced or not checked.
Compounds:
- erythrodiol (MNXM104925; chebi:67939), C30H50O2, charge 0, SMILES CC1(C)CC[C@]2(CO)CC[C@]3(C)C(=CC[C@@H]4[C@@]5(C)CC[C@H](O)C(C)(C)[C@@H]5CC[C@]43C)[C@@H]2C1
- [Reduced NADPH---hemoprotein reductase] (MNXM728239; keggC:C03024)
- O2 (MNXM735438; chebi:15379), O2, charge 0, SMILES O=O
- [Oxidized NADPH---hemoprotein reductase] (MNXM729103; keggC:C03161)
- oleanolic aldehyde (MNXM741754; chebi:82827), C30H48O2, charge 0, SMILES CC1(C)CC[C@]2(C=O)CC[C@]3(C)C(=CC[C@@H]4[C@@]5(C)CC[C@H](O)C(C)(C)[C@@H]5CC[C@]43C)[C@@H]2C1
- H2O (WATER; mnx:WATER), H2O, charge 0, SMILES [H]O[H]
EC numbers: 1.14.14.126 (beta-amyrin 28-monooxygenase)

The same reaction in each source database:
- KEGG R10922: Erythrodiol + Oxygen + [Reduced NADPH---hemoprotein reductase] <=> Oleanolic aldehyde + [Oxidized NADPH---hemoprotein reductase] + 2 H2O
